Pathway: XMP biosynthesis via de novo pathway
Organism: Rattus norvegicus (Rat)

Class: Purine metabolism

Sub-pathway: XMP from IMP
Step 1 of 1: Inosine-5'-monophosphate dehydrogenase 1, gene Impdh1, UniProt D3ZLZ7, EC 1.1.1.205
  IMP + NAD(+) + H2O = XMP + NADH + H(+) [RHEA:11708]
  Cofactors: K(+)
  Regulation: Mycophenolic acid (MPA) is a non-competitive inhibitor that prevents formation of the closed enzyme conformation by binding to the same site as the amobile flap. In contrast, mizoribine monophosphate (MZP) is a competitive inhibitor that induces the closed conformation. MPA is a potent inhibitor of mammalian IMPDHs but a poor inhibitor of the bacterial enzymes. MZP is a more potent inhibitor of bacterial IMPDH.
  Location: Cytoplasm. Nucleus
  Function: Catalyzes the conversion of inosine 5'-phosphate (IMP) to xanthosine 5'-phosphate (XMP), the first committed and rate-limiting step in the de novo synthesis of guanine nucleotides, and therefore plays an important role in the regulation of cell growth. Could also have a single-stranded nucleic acid-binding activity and could play a role in RNA and/or DNA metabolism. It may also have a role in the development of malignancy and the growth progression of some tumors.
  Evidence for the pathway: by sequence model
Step 1 of 1: Inosine-5'-monophosphate dehydrogenase 2, gene Impdh2, UniProt E9PU28, EC 1.1.1.205
  IMP + NAD(+) + H2O = XMP + NADH + H(+) [RHEA:11708]
  Cofactors: K(+)
  Regulation: Mycophenolic acid (MPA) is a non-competitive inhibitor that prevents formation of the closed enzyme conformation by binding to the same site as the amobile flap. In contrast, mizoribine monophosphate (MZP) is a competitive inhibitor that induces the closed conformation. MPA is a potent inhibitor of mammalian IMPDHs but a poor inhibitor of the bacterial enzymes. MZP is a more potent inhibitor of bacterial IMPDH.
  Location: Cytoplasm. Nucleus. Cytoplasm, cytosol
  Evidence for the pathway: by similarity
